Organism: Bacillus cereus (strain ATCC 10987 / NRS 248)

Sub-pathway: (S)-dihydroorotate from bicarbonate
Step 1 of 3: Carbamoyl phosphate synthase small chain, gene carA (BCE_3932), UniProt Q732I2, EC 6.3.5.5
  hydrogencarbonate + L-glutamine + 2 ATP + H2O = carbamoyl phosphate + L-glutamate + 2 ADP + phosphate + 2 H(+) [RHEA:18633]
  L-glutamine + H2O = L-glutamate + NH4(+) [RHEA:15889]
  Evidence for the pathway: by sequence model
Step 1 of 3: Carbamoyl phosphate synthase large chain, gene carB (BCE_3931), UniProt Q732I3, EC 6.3.4.16, 6.3.5.5
  hydrogencarbonate + L-glutamine + 2 ATP + H2O = carbamoyl phosphate + L-glutamate + 2 ADP + phosphate + 2 H(+) [RHEA:18633]
  hydrogencarbonate + NH4(+) + 2 ATP = carbamoyl phosphate + 2 ADP + phosphate + 2 H(+) [RHEA:18029]
  Cofactors: Mg(2+), Mn(2+)
  Evidence for the pathway: by sequence model
Step 2 of 3: Aspartate carbamoyltransferase catalytic subunit, gene pyrB (BCE_3934), UniProt Q732I0, EC 2.1.3.2
  carbamoyl phosphate + L-aspartate = N-carbamoyl-L-aspartate + phosphate + H(+) [RHEA:20013]
  Function: Catalyzes the condensation of carbamoyl phosphate and aspartate to form carbamoyl aspartate and inorganic phosphate, the committed step in the de novo pyrimidine nucleotide biosynthesis pathway.
  Evidence for the pathway: by sequence model
Step 3 of 3: Dihydroorotase, gene pyrC (BCE_3933), UniProt Q732I1, EC 3.5.2.3
  (S)-dihydroorotate + H2O = N-carbamoyl-L-aspartate + H(+) [RHEA:24296]
  Cofactors: Zn(2+)
  Function: Catalyzes the reversible cyclization of carbamoyl aspartate to dihydroorotate.
  Evidence for the pathway: by sequence model

Sub-pathway: orotate from (S)-dihydroorotate (NAD(+) route)
Step 1 of 1: Dihydroorotate dehydrogenase B (NAD(+)), catalytic subunit, gene pyrD (BCE_3929), UniProt Q732I5, EC 1.3.1.14
  (S)-dihydroorotate + NAD(+) = orotate + NADH + H(+) [RHEA:13513]
  Cofactors: FMN
  Location: Cytoplasm
Step 1 of 1: Dihydroorotate dehydrogenase B (NAD(+)), electron transfer subunit, gene pyrK (BCE_3930), UniProt Q732I4
  Cofactors: [2Fe-2S] cluster, FAD
  Function: Responsible for channeling the electrons from the oxidation of dihydroorotate from the FMN redox center in the PyrD type B subunit to the ultimate electron acceptor NAD(+).
  Evidence for the pathway: by sequence model

Sub-pathway: UMP from orotate
Step 1 of 2: Orotate phosphoribosyltransferase, gene pyrE (BCE_3927), UniProt Q732I7, EC 2.4.2.10
  orotidine 5'-phosphate + diphosphate = orotate + 5-phospho-alpha-D-ribose 1-diphosphate [RHEA:10380]
  Cofactors: Mg(2+)
  Evidence for the pathway: by sequence model
Step 2 of 2: Orotidine 5'-phosphate decarboxylase, gene pyrF (BCE_3928), UniProt Q732I6, EC 4.1.1.23
  orotidine 5'-phosphate + H(+) = UMP + CO2 [RHEA:11596]
  Function: Catalyzes the decarboxylation of orotidine 5'-monophosphate (OMP) to uridine 5'-monophosphate (UMP).
  Evidence for the pathway: by sequence model

Pathway: UMP biosynthesis via de novo pathway (pyrimidine metabolism) in Bacillus cereus (strain ATCC 10987 / NRS 248).
